A drug

Properties
  Type: Antibody-drug conjugate

Efficacy
  Antineoplastic

Targets
  ROR2
  TUBB

Pathways of the targets
  Wnt signaling pathway (hsa04310)

This drug is Ozuriftmab vedotin (USAN).
KEGG drug D12210

Classification
  Target-based classification of drugs > Protein kinases > Receptor tyrosine kinases (RTK) > ROR family > ROR2
  Target-based classification of drugs > Not elsewhere classified > Cellular process > Cytoskeleton > TUBB

Cross-references
  CAS: 2460400-11-5
  PubChem: 497620623
